BioModels MODEL1112260002: Smith2010_Foxo_PTMs_AgeingRelatedSignallingPathway_C (part 2 of 2)

Publication: PMID 20567500

This a model from the article:
Modelling the response of FOXO transcription factors to multiple post-translational modifications made by ageing-related signalling pathways.
Smith GR, Shanley DP. PLoS One. 2010 Jun 14;5(6):e11092. 20567500 ,
Abstract:
FOXO transcription factors are an important, conserved family of regulators of cellular processes including metabolism, cell-cycle progression, apoptosis and stress resistance. They are required for the efficacy of several of the genetic interventions that modulate lifespan. FOXO activity is regulated by multiple post-translational modifications (PTMs) that affect its subcellular localization, half-life, DNA binding and transcriptional activity. Here, we show how a mathematical modelling approach can be used to simulate the effects, singly and in combination, of these PTMs. Our model is implemented using the Systems Biology Markup Language (SBML), generated by an ancillary program and simulated in a stochastic framework. The use of the ancillary program to generate the SBML is necessary because the possibility that many regulatory PTMs may be added, each independently of the others, means that a large number of chemically distinct forms of the FOXO molecule must be taken into account, and the program is used to generate them. Although the model does not yet include detailed representations of events upstream and downstream of FOXO, we show how it can qualitatively, and in some cases quantitatively, reproduce the known effects of certain treatments that induce various single and multiple PTMs, and allows for a complex spatiotemporal interplay of effects due to the activation of multiple PTM-inducing treatments. Thus, it provides an important framework to integrate current knowledge about the behaviour of FOXO. The approach should be generally applicable to other proteins experiencing multiple regulations.

70. conversion of cytoplasm_Foxo1_Pa0_Pd0_pUb0 to cytoplasm_Foxo1_Pa0_Pd1_pUb0 by IKKb: cytoplasm_Foxo1_Pa0_Pd0_pUb0 [cytoplasm] => cytoplasm_Foxo1_Pa0_Pd1_pUb0 [cytoplasm]
   modifier: IKKb [cytoplasm] (raises the rate)
   rate = cytoplasm_Foxo1_Pa0_Pd0_pUb0 * IKKb * kkin
   with kkin = 5e-05
71. conversion of nucleus_Foxo1_Pa0_Pd0_pUb0 to nucleus_Foxo1_Pa0_Pd1_pUb0 by IKKb: nucleus_Foxo1_Pa0_Pd0_pUb0 [nucleus] => nucleus_Foxo1_Pa0_Pd1_pUb0 [nucleus]
   modifier: IKKb [cytoplasm] (raises the rate)
   rate = nucleus_Foxo1_Pa0_Pd0_pUb0 * IKKb * kkin
   with kkin = 5e-05
72. conversion of dnabound_Foxo1_Pa0_Pd0_pUb0 to dnabound_Foxo1_Pa0_Pd1_pUb0 by IKKb: dnabound_Foxo1_Pa0_Pd0_pUb0 [dnabound] => dnabound_Foxo1_Pa0_Pd1_pUb0 [dnabound]
   modifier: IKKb [cytoplasm] (raises the rate)
   rate = dnabound_Foxo1_Pa0_Pd0_pUb0 * IKKb * kkin
   with kkin = 5e-05
73. conversion of cytoplasm_Foxo1_Pa0_Pd0_pUb1 to cytoplasm_Foxo1_Pa0_Pd1_pUb1 by IKKb: cytoplasm_Foxo1_Pa0_Pd0_pUb1 [cytoplasm] => cytoplasm_Foxo1_Pa0_Pd1_pUb1 [cytoplasm]
   modifier: IKKb [cytoplasm] (raises the rate)
   rate = cytoplasm_Foxo1_Pa0_Pd0_pUb1 * IKKb * kkin
   with kkin = 5e-05
74. conversion of nucleus_Foxo1_Pa0_Pd0_pUb1 to nucleus_Foxo1_Pa0_Pd1_pUb1 by IKKb: nucleus_Foxo1_Pa0_Pd0_pUb1 [nucleus] => nucleus_Foxo1_Pa0_Pd1_pUb1 [nucleus]
   modifier: IKKb [cytoplasm] (raises the rate)
   rate = nucleus_Foxo1_Pa0_Pd0_pUb1 * IKKb * kkin
   with kkin = 5e-05
75. conversion of dnabound_Foxo1_Pa0_Pd0_pUb1 to dnabound_Foxo1_Pa0_Pd1_pUb1 by IKKb: dnabound_Foxo1_Pa0_Pd0_pUb1 [dnabound] => dnabound_Foxo1_Pa0_Pd1_pUb1 [dnabound]
   modifier: IKKb [cytoplasm] (raises the rate)
   rate = dnabound_Foxo1_Pa0_Pd0_pUb1 * IKKb * kkin
   with kkin = 5e-05
76. conversion of cytoplasm_Foxo1_Pa0_Pd1_pUb0 to cytoplasm_Foxo1_Pa0_Pd0_pUb0 by PP2A: cytoplasm_Foxo1_Pa0_Pd1_pUb0 [cytoplasm] => cytoplasm_Foxo1_Pa0_Pd0_pUb0 [cytoplasm]
   modifier: PP2A [cytoplasm] (raises the rate)
   rate = cytoplasm_Foxo1_Pa0_Pd1_pUb0 * PP2A * kdephos
   with kdephos = 5e-05
77. conversion of nucleus_Foxo1_Pa0_Pd1_pUb0 to nucleus_Foxo1_Pa0_Pd0_pUb0 by PP2A: nucleus_Foxo1_Pa0_Pd1_pUb0 [nucleus] => nucleus_Foxo1_Pa0_Pd0_pUb0 [nucleus]
   modifier: PP2A [cytoplasm] (raises the rate)
   rate = nucleus_Foxo1_Pa0_Pd1_pUb0 * PP2A * kdephos
   with kdephos = 5e-05
78. conversion of dnabound_Foxo1_Pa0_Pd1_pUb0 to dnabound_Foxo1_Pa0_Pd0_pUb0 by PP2A: dnabound_Foxo1_Pa0_Pd1_pUb0 [dnabound] => dnabound_Foxo1_Pa0_Pd0_pUb0 [dnabound]
   modifier: PP2A [cytoplasm] (raises the rate)
   rate = dnabound_Foxo1_Pa0_Pd1_pUb0 * PP2A * kdephos
   with kdephos = 5e-05
79. conversion of cytoplasm_Foxo1_Pa0_Pd1_pUb1 to cytoplasm_Foxo1_Pa0_Pd0_pUb1 by PP2A: cytoplasm_Foxo1_Pa0_Pd1_pUb1 [cytoplasm] => cytoplasm_Foxo1_Pa0_Pd0_pUb1 [cytoplasm]
   modifier: PP2A [cytoplasm] (raises the rate)
   rate = cytoplasm_Foxo1_Pa0_Pd1_pUb1 * PP2A * kdephos
   with kdephos = 5e-05
80. conversion of nucleus_Foxo1_Pa0_Pd1_pUb1 to nucleus_Foxo1_Pa0_Pd0_pUb1 by PP2A: nucleus_Foxo1_Pa0_Pd1_pUb1 [nucleus] => nucleus_Foxo1_Pa0_Pd0_pUb1 [nucleus]
   modifier: PP2A [cytoplasm] (raises the rate)
   rate = nucleus_Foxo1_Pa0_Pd1_pUb1 * PP2A * kdephos
   with kdephos = 5e-05
81. conversion of dnabound_Foxo1_Pa0_Pd1_pUb1 to dnabound_Foxo1_Pa0_Pd0_pUb1 by PP2A: dnabound_Foxo1_Pa0_Pd1_pUb1 [dnabound] => dnabound_Foxo1_Pa0_Pd0_pUb1 [dnabound]
   modifier: PP2A [cytoplasm] (raises the rate)
   rate = dnabound_Foxo1_Pa0_Pd1_pUb1 * PP2A * kdephos
   with kdephos = 5e-05
82. conversion of cytoplasm_Foxo1_Pa1_Pd0_pUb0 to cytoplasm_Foxo1_Pa1_Pd1_pUb0 by IKKb: cytoplasm_Foxo1_Pa1_Pd0_pUb0 [cytoplasm] => cytoplasm_Foxo1_Pa1_Pd1_pUb0 [cytoplasm]
   modifier: IKKb [cytoplasm] (raises the rate)
   rate = cytoplasm_Foxo1_Pa1_Pd0_pUb0 * IKKb * kkin
   with kkin = 5e-05
83. conversion of nucleus_Foxo1_Pa1_Pd0_pUb0 to nucleus_Foxo1_Pa1_Pd1_pUb0 by IKKb: nucleus_Foxo1_Pa1_Pd0_pUb0 [nucleus] => nucleus_Foxo1_Pa1_Pd1_pUb0 [nucleus]
   modifier: IKKb [cytoplasm] (raises the rate)
   rate = nucleus_Foxo1_Pa1_Pd0_pUb0 * IKKb * kkin
   with kkin = 5e-05
84. conversion of dnabound_Foxo1_Pa1_Pd0_pUb0 to dnabound_Foxo1_Pa1_Pd1_pUb0 by IKKb: dnabound_Foxo1_Pa1_Pd0_pUb0 [dnabound] => dnabound_Foxo1_Pa1_Pd1_pUb0 [dnabound]
   modifier: IKKb [cytoplasm] (raises the rate)
   rate = dnabound_Foxo1_Pa1_Pd0_pUb0 * IKKb * kkin
   with kkin = 5e-05
85. conversion of cytoplasm_Foxo1_Pa1_Pd0_pUb1 to cytoplasm_Foxo1_Pa1_Pd1_pUb1 by IKKb: cytoplasm_Foxo1_Pa1_Pd0_pUb1 [cytoplasm] => cytoplasm_Foxo1_Pa1_Pd1_pUb1 [cytoplasm]
   modifier: IKKb [cytoplasm] (raises the rate)
   rate = cytoplasm_Foxo1_Pa1_Pd0_pUb1 * IKKb * kkin
   with kkin = 5e-05
86. conversion of nucleus_Foxo1_Pa1_Pd0_pUb1 to nucleus_Foxo1_Pa1_Pd1_pUb1 by IKKb: nucleus_Foxo1_Pa1_Pd0_pUb1 [nucleus] => nucleus_Foxo1_Pa1_Pd1_pUb1 [nucleus]
   modifier: IKKb [cytoplasm] (raises the rate)
   rate = nucleus_Foxo1_Pa1_Pd0_pUb1 * IKKb * kkin
   with kkin = 5e-05
87. conversion of dnabound_Foxo1_Pa1_Pd0_pUb1 to dnabound_Foxo1_Pa1_Pd1_pUb1 by IKKb: dnabound_Foxo1_Pa1_Pd0_pUb1 [dnabound] => dnabound_Foxo1_Pa1_Pd1_pUb1 [dnabound]
   modifier: IKKb [cytoplasm] (raises the rate)
   rate = dnabound_Foxo1_Pa1_Pd0_pUb1 * IKKb * kkin
   with kkin = 5e-05
88. conversion of cytoplasm_Foxo1_Pa1_Pd1_pUb0 to cytoplasm_Foxo1_Pa1_Pd0_pUb0 by PP2A: cytoplasm_Foxo1_Pa1_Pd1_pUb0 [cytoplasm] => cytoplasm_Foxo1_Pa1_Pd0_pUb0 [cytoplasm]
   modifier: PP2A [cytoplasm] (raises the rate)
   rate = cytoplasm_Foxo1_Pa1_Pd1_pUb0 * PP2A * kdephos
   with kdephos = 5e-05
89. conversion of nucleus_Foxo1_Pa1_Pd1_pUb0 to nucleus_Foxo1_Pa1_Pd0_pUb0 by PP2A: nucleus_Foxo1_Pa1_Pd1_pUb0 [nucleus] => nucleus_Foxo1_Pa1_Pd0_pUb0 [nucleus]
   modifier: PP2A [cytoplasm] (raises the rate)
   rate = nucleus_Foxo1_Pa1_Pd1_pUb0 * PP2A * kdephos
   with kdephos = 5e-05
90. conversion of dnabound_Foxo1_Pa1_Pd1_pUb0 to dnabound_Foxo1_Pa1_Pd0_pUb0 by PP2A: dnabound_Foxo1_Pa1_Pd1_pUb0 [dnabound] => dnabound_Foxo1_Pa1_Pd0_pUb0 [dnabound]
   modifier: PP2A [cytoplasm] (raises the rate)
   rate = dnabound_Foxo1_Pa1_Pd1_pUb0 * PP2A * kdephos
   with kdephos = 5e-05
91. conversion of cytoplasm_Foxo1_Pa1_Pd1_pUb1 to cytoplasm_Foxo1_Pa1_Pd0_pUb1 by PP2A: cytoplasm_Foxo1_Pa1_Pd1_pUb1 [cytoplasm] => cytoplasm_Foxo1_Pa1_Pd0_pUb1 [cytoplasm]
   modifier: PP2A [cytoplasm] (raises the rate)
   rate = cytoplasm_Foxo1_Pa1_Pd1_pUb1 * PP2A * kdephos
   with kdephos = 5e-05
92. conversion of nucleus_Foxo1_Pa1_Pd1_pUb1 to nucleus_Foxo1_Pa1_Pd0_pUb1 by PP2A: nucleus_Foxo1_Pa1_Pd1_pUb1 [nucleus] => nucleus_Foxo1_Pa1_Pd0_pUb1 [nucleus]
   modifier: PP2A [cytoplasm] (raises the rate)
   rate = nucleus_Foxo1_Pa1_Pd1_pUb1 * PP2A * kdephos
   with kdephos = 5e-05
93. conversion of dnabound_Foxo1_Pa1_Pd1_pUb1 to dnabound_Foxo1_Pa1_Pd0_pUb1 by PP2A: dnabound_Foxo1_Pa1_Pd1_pUb1 [dnabound] => dnabound_Foxo1_Pa1_Pd0_pUb1 [dnabound]
   modifier: PP2A [cytoplasm] (raises the rate)
   rate = dnabound_Foxo1_Pa1_Pd1_pUb1 * PP2A * kdephos
   with kdephos = 5e-05
94. conversion of cytoplasm_Foxo1_Pa0_Pd0_pUb0 to cytoplasm_Foxo1_Pa0_Pd0_pUb1 by SCF: cytoplasm_Foxo1_Pa0_Pd0_pUb0 [cytoplasm] => cytoplasm_Foxo1_Pa0_Pd0_pUb1 [cytoplasm]
   modifier: SCF [cytoplasm] (raises the rate)
   rate = cytoplasm_Foxo1_Pa0_Pd0_pUb0 * SCF * kub
   with kub = 1e-06
95. conversion of nucleus_Foxo1_Pa0_Pd0_pUb0 to nucleus_Foxo1_Pa0_Pd0_pUb1 by SCF: nucleus_Foxo1_Pa0_Pd0_pUb0 [nucleus] => nucleus_Foxo1_Pa0_Pd0_pUb1 [nucleus]
   modifier: SCF [cytoplasm] (raises the rate)
   rate = nucleus_Foxo1_Pa0_Pd0_pUb0 * SCF * kub
   with kub = 1e-06
96. conversion of dnabound_Foxo1_Pa0_Pd0_pUb0 to dnabound_Foxo1_Pa0_Pd0_pUb1 by SCF: dnabound_Foxo1_Pa0_Pd0_pUb0 [dnabound] => dnabound_Foxo1_Pa0_Pd0_pUb1 [dnabound]
   modifier: SCF [cytoplasm] (raises the rate)
   rate = dnabound_Foxo1_Pa0_Pd0_pUb0 * SCF * kub
   with kub = 1e-06
97. conversion of cytoplasm_Foxo1_Pa0_Pd1_pUb0 to cytoplasm_Foxo1_Pa0_Pd1_pUb1 by SCF: cytoplasm_Foxo1_Pa0_Pd1_pUb0 [cytoplasm] => cytoplasm_Foxo1_Pa0_Pd1_pUb1 [cytoplasm]
   modifier: SCF [cytoplasm] (raises the rate)
   rate = cytoplasm_Foxo1_Pa0_Pd1_pUb0 * SCF * kub
   with kub = 2.2e-05
98. conversion of nucleus_Foxo1_Pa0_Pd1_pUb0 to nucleus_Foxo1_Pa0_Pd1_pUb1 by SCF: nucleus_Foxo1_Pa0_Pd1_pUb0 [nucleus] => nucleus_Foxo1_Pa0_Pd1_pUb1 [nucleus]
   modifier: SCF [cytoplasm] (raises the rate)
   rate = nucleus_Foxo1_Pa0_Pd1_pUb0 * SCF * kub
   with kub = 2.2e-05
99. conversion of dnabound_Foxo1_Pa0_Pd1_pUb0 to dnabound_Foxo1_Pa0_Pd1_pUb1 by SCF: dnabound_Foxo1_Pa0_Pd1_pUb0 [dnabound] => dnabound_Foxo1_Pa0_Pd1_pUb1 [dnabound]
   modifier: SCF [cytoplasm] (raises the rate)
   rate = dnabound_Foxo1_Pa0_Pd1_pUb0 * SCF * kub
   with kub = 2.2e-05
100. conversion of cytoplasm_Foxo1_Pa1_Pd0_pUb0 to cytoplasm_Foxo1_Pa1_Pd0_pUb1 by SCF: cytoplasm_Foxo1_Pa1_Pd0_pUb0 [cytoplasm] => cytoplasm_Foxo1_Pa1_Pd0_pUb1 [cytoplasm]
   modifier: SCF [cytoplasm] (raises the rate)
   rate = cytoplasm_Foxo1_Pa1_Pd0_pUb0 * SCF * kub
   with kub = 3e-06
101. conversion of nucleus_Foxo1_Pa1_Pd0_pUb0 to nucleus_Foxo1_Pa1_Pd0_pUb1 by SCF: nucleus_Foxo1_Pa1_Pd0_pUb0 [nucleus] => nucleus_Foxo1_Pa1_Pd0_pUb1 [nucleus]
   modifier: SCF [cytoplasm] (raises the rate)
   rate = nucleus_Foxo1_Pa1_Pd0_pUb0 * SCF * kub
   with kub = 3e-06
102. conversion of dnabound_Foxo1_Pa1_Pd0_pUb0 to dnabound_Foxo1_Pa1_Pd0_pUb1 by SCF: dnabound_Foxo1_Pa1_Pd0_pUb0 [dnabound] => dnabound_Foxo1_Pa1_Pd0_pUb1 [dnabound]
   modifier: SCF [cytoplasm] (raises the rate)
   rate = dnabound_Foxo1_Pa1_Pd0_pUb0 * SCF * kub
   with kub = 3e-06
103. conversion of cytoplasm_Foxo1_Pa1_Pd1_pUb0 to cytoplasm_Foxo1_Pa1_Pd1_pUb1 by SCF: cytoplasm_Foxo1_Pa1_Pd1_pUb0 [cytoplasm] => cytoplasm_Foxo1_Pa1_Pd1_pUb1 [cytoplasm]
   modifier: SCF [cytoplasm] (raises the rate)
   rate = cytoplasm_Foxo1_Pa1_Pd1_pUb0 * SCF * kub
   with kub = 6.6e-05
104. conversion of nucleus_Foxo1_Pa1_Pd1_pUb0 to nucleus_Foxo1_Pa1_Pd1_pUb1 by SCF: nucleus_Foxo1_Pa1_Pd1_pUb0 [nucleus] => nucleus_Foxo1_Pa1_Pd1_pUb1 [nucleus]
   modifier: SCF [cytoplasm] (raises the rate)
   rate = nucleus_Foxo1_Pa1_Pd1_pUb0 * SCF * kub
   with kub = 6.6e-05
105. conversion of dnabound_Foxo1_Pa1_Pd1_pUb0 to dnabound_Foxo1_Pa1_Pd1_pUb1 by SCF: dnabound_Foxo1_Pa1_Pd1_pUb0 [dnabound] => dnabound_Foxo1_Pa1_Pd1_pUb1 [dnabound]
   modifier: SCF [cytoplasm] (raises the rate)
   rate = dnabound_Foxo1_Pa1_Pd1_pUb0 * SCF * kub
   with kub = 6.6e-05
106. degradation of cytoplasm_Foxo1_Pa0_Pd0_pUb1: cytoplasm_Foxo1_Pa0_Pd0_pUb1 [cytoplasm] => degr_Foxo1 [cytoplasm]
   modifier: Proteasome [cytoplasm] (raises the rate)
   rate = cytoplasm_Foxo1_Pa0_Pd0_pUb1 * Proteasome * kdeg
   with kdeg = 0.0001
107. degradation of cytoplasm_Foxo1_Pa0_Pd1_pUb1: cytoplasm_Foxo1_Pa0_Pd1_pUb1 [cytoplasm] => degr_Foxo1 [cytoplasm]
   modifier: Proteasome [cytoplasm] (raises the rate)
   rate = cytoplasm_Foxo1_Pa0_Pd1_pUb1 * Proteasome * kdeg
   with kdeg = 0.0001
108. degradation of cytoplasm_Foxo1_Pa1_Pd0_pUb1: cytoplasm_Foxo1_Pa1_Pd0_pUb1 [cytoplasm] => degr_Foxo1 [cytoplasm]
   modifier: Proteasome [cytoplasm] (raises the rate)
   rate = cytoplasm_Foxo1_Pa1_Pd0_pUb1 * Proteasome * kdeg
   with kdeg = 0.0001
109. degradation of cytoplasm_Foxo1_Pa1_Pd1_pUb1: cytoplasm_Foxo1_Pa1_Pd1_pUb1 [cytoplasm] => degr_Foxo1 [cytoplasm]
   modifier: Proteasome [cytoplasm] (raises the rate)
   rate = cytoplasm_Foxo1_Pa1_Pd1_pUb1 * Proteasome * kdeg
   with kdeg = 0.0001
110. transcription of inr by dnabound_Foxo1_Pa0_Pd0_pUb0: null [cytoplasm] => nucleus_RNA_Inr [nucleus]
   modifier: dnabound_Foxo1_Pa0_Pd0_pUb0 [dnabound] (raises the rate)
   rate = dnabound_Foxo1_Pa0_Pd0_pUb0 * ktranscr
   with ktranscr = 0.3
111. transcription of sod2 by dnabound_Foxo1_Pa0_Pd0_pUb0: null [cytoplasm] => nucleus_RNA_Sod2 [nucleus]
   modifier: dnabound_Foxo1_Pa0_Pd0_pUb0 [dnabound] (raises the rate)
   rate = dnabound_Foxo1_Pa0_Pd0_pUb0 * ktranscr
   with ktranscr = 0.3
112. transcription of inr by dnabound_Foxo1_Pa0_Pd0_pUb1: null [cytoplasm] => nucleus_RNA_Inr [nucleus]
   modifier: dnabound_Foxo1_Pa0_Pd0_pUb1 [dnabound] (raises the rate)
   rate = dnabound_Foxo1_Pa0_Pd0_pUb1 * ktranscr
   with ktranscr = 0.3
113. transcription of sod2 by dnabound_Foxo1_Pa0_Pd0_pUb1: null [cytoplasm] => nucleus_RNA_Sod2 [nucleus]
   modifier: dnabound_Foxo1_Pa0_Pd0_pUb1 [dnabound] (raises the rate)
   rate = dnabound_Foxo1_Pa0_Pd0_pUb1 * ktranscr
   with ktranscr = 0.3
114. transcription of inr by dnabound_Foxo1_Pa0_Pd1_pUb0: null [cytoplasm] => nucleus_RNA_Inr [nucleus]
   modifier: dnabound_Foxo1_Pa0_Pd1_pUb0 [dnabound] (raises the rate)
   rate = dnabound_Foxo1_Pa0_Pd1_pUb0 * ktranscr
   with ktranscr = 0.3
115. transcription of sod2 by dnabound_Foxo1_Pa0_Pd1_pUb0: null [cytoplasm] => nucleus_RNA_Sod2 [nucleus]
   modifier: dnabound_Foxo1_Pa0_Pd1_pUb0 [dnabound] (raises the rate)
   rate = dnabound_Foxo1_Pa0_Pd1_pUb0 * ktranscr
   with ktranscr = 0.3
116. transcription of inr by dnabound_Foxo1_Pa0_Pd1_pUb1: null [cytoplasm] => nucleus_RNA_Inr [nucleus]
   modifier: dnabound_Foxo1_Pa0_Pd1_pUb1 [dnabound] (raises the rate)
   rate = dnabound_Foxo1_Pa0_Pd1_pUb1 * ktranscr
   with ktranscr = 0.3
117. transcription of sod2 by dnabound_Foxo1_Pa0_Pd1_pUb1: null [cytoplasm] => nucleus_RNA_Sod2 [nucleus]
   modifier: dnabound_Foxo1_Pa0_Pd1_pUb1 [dnabound] (raises the rate)
   rate = dnabound_Foxo1_Pa0_Pd1_pUb1 * ktranscr
   with ktranscr = 0.3
118. transcription of inr by dnabound_Foxo1_Pa1_Pd0_pUb0: null [cytoplasm] => nucleus_RNA_Inr [nucleus]
   modifier: dnabound_Foxo1_Pa1_Pd0_pUb0 [dnabound] (raises the rate)
   rate = dnabound_Foxo1_Pa1_Pd0_pUb0 * ktranscr
   with ktranscr = 0.3
119. transcription of sod2 by dnabound_Foxo1_Pa1_Pd0_pUb0: null [cytoplasm] => nucleus_RNA_Sod2 [nucleus]
   modifier: dnabound_Foxo1_Pa1_Pd0_pUb0 [dnabound] (raises the rate)
   rate = dnabound_Foxo1_Pa1_Pd0_pUb0 * ktranscr
   with ktranscr = 0.3
120. transcription of inr by dnabound_Foxo1_Pa1_Pd0_pUb1: null [cytoplasm] => nucleus_RNA_Inr [nucleus]
   modifier: dnabound_Foxo1_Pa1_Pd0_pUb1 [dnabound] (raises the rate)
   rate = dnabound_Foxo1_Pa1_Pd0_pUb1 * ktranscr
   with ktranscr = 0.3
121. transcription of sod2 by dnabound_Foxo1_Pa1_Pd0_pUb1: null [cytoplasm] => nucleus_RNA_Sod2 [nucleus]
   modifier: dnabound_Foxo1_Pa1_Pd0_pUb1 [dnabound] (raises the rate)
   rate = dnabound_Foxo1_Pa1_Pd0_pUb1 * ktranscr
   with ktranscr = 0.3
122. transcription of inr by dnabound_Foxo1_Pa1_Pd1_pUb0: null [cytoplasm] => nucleus_RNA_Inr [nucleus]
   modifier: dnabound_Foxo1_Pa1_Pd1_pUb0 [dnabound] (raises the rate)
   rate = dnabound_Foxo1_Pa1_Pd1_pUb0 * ktranscr
   with ktranscr = 0.3
123. transcription of sod2 by dnabound_Foxo1_Pa1_Pd1_pUb0: null [cytoplasm] => nucleus_RNA_Sod2 [nucleus]
   modifier: dnabound_Foxo1_Pa1_Pd1_pUb0 [dnabound] (raises the rate)
   rate = dnabound_Foxo1_Pa1_Pd1_pUb0 * ktranscr
   with ktranscr = 0.3
124. transcription of inr by dnabound_Foxo1_Pa1_Pd1_pUb1: null [cytoplasm] => nucleus_RNA_Inr [nucleus]
   modifier: dnabound_Foxo1_Pa1_Pd1_pUb1 [dnabound] (raises the rate)
   rate = dnabound_Foxo1_Pa1_Pd1_pUb1 * ktranscr
   with ktranscr = 0.3
125. transcription of sod2 by dnabound_Foxo1_Pa1_Pd1_pUb1: null [cytoplasm] => nucleus_RNA_Sod2 [nucleus]
   modifier: dnabound_Foxo1_Pa1_Pd1_pUb1 [dnabound] (raises the rate)
   rate = dnabound_Foxo1_Pa1_Pd1_pUb1 * ktranscr
   with ktranscr = 0.3
126. basal transcription of inr: null [cytoplasm] => nucleus_RNA_Inr [nucleus]
   rate = k_basal_transcr
   with k_basal_transcr = 3
127. export of inr RNA: nucleus_RNA_Inr [nucleus] => cytoplasm_RNA_Inr [cytoplasm]
   rate = nucleus_RNA_Inr * kexp
   with kexp = 0.22
128. cyto degr of inr RNA: cytoplasm_RNA_Inr [cytoplasm] => null [cytoplasm]
   rate = cytoplasm_RNA_Inr * kmdeg
   with kmdeg = 5.622
129. translation of inr: null [cytoplasm] => cytoplasm_Inr [cytoplasm]
   modifier: cytoplasm_RNA_Inr [cytoplasm] (raises the rate)
   rate = cytoplasm_RNA_Inr * ktransl
   with ktransl = 1.23
130. degradation of Inr protein: cytoplasm_Inr [cytoplasm] => null [cytoplasm]
   rate = cytoplasm_Inr * kpdeg
   with kpdeg = 0.0019
131. basal transcription of sod2: null [cytoplasm] => nucleus_RNA_Sod2 [nucleus]
   rate = k_basal_transcr
   with k_basal_transcr = 3
132. export of sod2 RNA: nucleus_RNA_Sod2 [nucleus] => cytoplasm_RNA_Sod2 [cytoplasm]
   rate = nucleus_RNA_Sod2 * kexp
   with kexp = 0.22
133. cyto degr of sod2 RNA: cytoplasm_RNA_Sod2 [cytoplasm] => null [cytoplasm]
   rate = cytoplasm_RNA_Sod2 * kmdeg
   with kmdeg = 5.622
134. translation of sod2: null [cytoplasm] => cytoplasm_Sod2 [cytoplasm]
   modifier: cytoplasm_RNA_Sod2 [cytoplasm] (raises the rate)
   rate = cytoplasm_RNA_Sod2 * ktransl
   with ktransl = 1.23
135. degradation of Sod2 protein: cytoplasm_Sod2 [cytoplasm] => null [cytoplasm]
   rate = cytoplasm_Sod2 * kpdeg
   with kpdeg = 0.0019

Rules and equations
- Foxo1_Pa0_tot = cytoplasm_Foxo1_Pa0_Pd0_pUb0 + nucleus_Foxo1_Pa0_Pd0_pUb0 + dnabound_Foxo1_Pa0_Pd0_pUb0 + cytoplasm_Foxo1_Pa0_Pd0_pUb1 + nucleus_Foxo1_Pa0_Pd0_pUb1 + dnabound_Foxo1_Pa0_Pd0_pUb1 + cytoplasm_Foxo1_Pa0_Pd1_pUb0 + nucleus_Foxo1_Pa0_Pd1_pUb0 + dnabound_Foxo1_Pa0_Pd1_pUb0 + cytoplasm_Foxo1_Pa0_Pd1_pUb1 + nucleus_Foxo1_Pa0_Pd1_pUb1 + dnabound_Foxo1_Pa0_Pd1_pUb1
- Foxo1_Pa1_tot = cytoplasm_Foxo1_Pa1_Pd0_pUb0 + nucleus_Foxo1_Pa1_Pd0_pUb0 + dnabound_Foxo1_Pa1_Pd0_pUb0 + cytoplasm_Foxo1_Pa1_Pd0_pUb1 + nucleus_Foxo1_Pa1_Pd0_pUb1 + dnabound_Foxo1_Pa1_Pd0_pUb1 + cytoplasm_Foxo1_Pa1_Pd1_pUb0 + nucleus_Foxo1_Pa1_Pd1_pUb0 + dnabound_Foxo1_Pa1_Pd1_pUb0 + cytoplasm_Foxo1_Pa1_Pd1_pUb1 + nucleus_Foxo1_Pa1_Pd1_pUb1 + dnabound_Foxo1_Pa1_Pd1_pUb1
- Foxo1_Pd0_tot = cytoplasm_Foxo1_Pa0_Pd0_pUb0 + nucleus_Foxo1_Pa0_Pd0_pUb0 + dnabound_Foxo1_Pa0_Pd0_pUb0 + cytoplasm_Foxo1_Pa0_Pd0_pUb1 + nucleus_Foxo1_Pa0_Pd0_pUb1 + dnabound_Foxo1_Pa0_Pd0_pUb1 + cytoplasm_Foxo1_Pa1_Pd0_pUb0 + nucleus_Foxo1_Pa1_Pd0_pUb0 + dnabound_Foxo1_Pa1_Pd0_pUb0 + cytoplasm_Foxo1_Pa1_Pd0_pUb1 + nucleus_Foxo1_Pa1_Pd0_pUb1 + dnabound_Foxo1_Pa1_Pd0_pUb1
- Foxo1_Pd1_tot = cytoplasm_Foxo1_Pa0_Pd1_pUb0 + nucleus_Foxo1_Pa0_Pd1_pUb0 + dnabound_Foxo1_Pa0_Pd1_pUb0 + cytoplasm_Foxo1_Pa0_Pd1_pUb1 + nucleus_Foxo1_Pa0_Pd1_pUb1 + dnabound_Foxo1_Pa0_Pd1_pUb1 + cytoplasm_Foxo1_Pa1_Pd1_pUb0 + nucleus_Foxo1_Pa1_Pd1_pUb0 + dnabound_Foxo1_Pa1_Pd1_pUb0 + cytoplasm_Foxo1_Pa1_Pd1_pUb1 + nucleus_Foxo1_Pa1_Pd1_pUb1 + dnabound_Foxo1_Pa1_Pd1_pUb1
- Foxo1_pUb0_tot = cytoplasm_Foxo1_Pa0_Pd0_pUb0 + nucleus_Foxo1_Pa0_Pd0_pUb0 + dnabound_Foxo1_Pa0_Pd0_pUb0 + cytoplasm_Foxo1_Pa0_Pd1_pUb0 + nucleus_Foxo1_Pa0_Pd1_pUb0 + dnabound_Foxo1_Pa0_Pd1_pUb0 + cytoplasm_Foxo1_Pa1_Pd0_pUb0 + nucleus_Foxo1_Pa1_Pd0_pUb0 + dnabound_Foxo1_Pa1_Pd0_pUb0 + cytoplasm_Foxo1_Pa1_Pd1_pUb0 + nucleus_Foxo1_Pa1_Pd1_pUb0 + dnabound_Foxo1_Pa1_Pd1_pUb0
- Foxo1_pUb1_tot = cytoplasm_Foxo1_Pa0_Pd0_pUb1 + nucleus_Foxo1_Pa0_Pd0_pUb1 + dnabound_Foxo1_Pa0_Pd0_pUb1 + cytoplasm_Foxo1_Pa0_Pd1_pUb1 + nucleus_Foxo1_Pa0_Pd1_pUb1 + dnabound_Foxo1_Pa0_Pd1_pUb1 + cytoplasm_Foxo1_Pa1_Pd0_pUb1 + nucleus_Foxo1_Pa1_Pd0_pUb1 + dnabound_Foxo1_Pa1_Pd0_pUb1 + cytoplasm_Foxo1_Pa1_Pd1_pUb1 + nucleus_Foxo1_Pa1_Pd1_pUb1 + dnabound_Foxo1_Pa1_Pd1_pUb1
- cytoplasm_Foxo1_tot = cytoplasm_Foxo1_Pa0_Pd0_pUb0 + cytoplasm_Foxo1_Pa0_Pd0_pUb1 + cytoplasm_Foxo1_Pa0_Pd1_pUb0 + cytoplasm_Foxo1_Pa0_Pd1_pUb1 + cytoplasm_Foxo1_Pa1_Pd0_pUb0 + cytoplasm_Foxo1_Pa1_Pd0_pUb1 + cytoplasm_Foxo1_Pa1_Pd1_pUb0 + cytoplasm_Foxo1_Pa1_Pd1_pUb1
- nucleus_Foxo1_tot = nucleus_Foxo1_Pa0_Pd0_pUb0 + nucleus_Foxo1_Pa0_Pd0_pUb1 + nucleus_Foxo1_Pa0_Pd1_pUb0 + nucleus_Foxo1_Pa0_Pd1_pUb1 + nucleus_Foxo1_Pa1_Pd0_pUb0 + nucleus_Foxo1_Pa1_Pd0_pUb1 + nucleus_Foxo1_Pa1_Pd1_pUb0 + nucleus_Foxo1_Pa1_Pd1_pUb1
- dnabound_Foxo1_tot = dnabound_Foxo1_Pa0_Pd0_pUb0 + dnabound_Foxo1_Pa0_Pd0_pUb1 + dnabound_Foxo1_Pa0_Pd1_pUb0 + dnabound_Foxo1_Pa0_Pd1_pUb1 + dnabound_Foxo1_Pa1_Pd0_pUb0 + dnabound_Foxo1_Pa1_Pd0_pUb1 + dnabound_Foxo1_Pa1_Pd1_pUb0 + dnabound_Foxo1_Pa1_Pd1_pUb1
- Foxo1_all = cytoplasm_Foxo1_tot + nucleus_Foxo1_tot + dnabound_Foxo1_tot